Organism: Mus musculus
Assembly: Homodimer

Components:
- App processed chain (Amyloid-beta precursor protein, UniProt P12023-PRO_0000000119), 2 copies

Evidence: biological system reconstruction evidence based on orthology evidence used in manual assertion (ECO:0005544)
References: PMID 26719327, PMID 26898943, PMID 18568035, PMID 23106396, PMID 28197076

Complex: Amyloid-beta protein 40 complex
Complex Portal accession: CPX-1106
Also called: beta-amyloid protein 40 homodimer; beta-amyloid protein 40 complex; beta-amyloid-40 complex; beta amyloid protein 40 complex; amyloid-beta-40 complex; amyloid beta protein 40 complex; amyloid-beta protein 40 homodimer; amyloid-beta-40 homodimer; amyloid beta protein 40 homodimer; beta-amyloid-40 homodimer; beta amyloid protein 40 homodimer; Abeta protein 40 complex

Protein complex involved in modulation of signaling and synaptic function in the brain, predominantly in the cerebral cortex and hippocampus. May have a role in depressing synaptic activity thus preventing excitotoxicity. Influences synaptic plasticity through various receptors, including NMDAR, mGluR and alpha7 nicotinic acetylcholine receptors (CPX-234). Mediates dendritic spine loss leading to decreased synapse density, inhibition of long-term potentiation (LTP), enhancement of long-term depression (LTD), excessive calcium influx and mitochondrial impairment. May affect metal ion homeostasis by celating synaptic copper, zinc or iron ions. Mostly found in the extracellular space with a small proportion occurring as membrane-bound species. Dimers and oligomers (CPX-1181) of soluble amyloid-beta peptides are the main pathogenic species linked to Alzheimer's disease. Insoluble fibrils and plaques form during the latter stages of the disease. Chaperones, such as alphaB-crystallins or clusterin (Q06890), bind to misfolded oligomeric species and form long-lived complexes, thereby preventing both their further growth into fibrils and their dissociation into synaptotoxic dimers. Amyloid-beta peptide may act as transcription factor for its own precursor protein App and its cleavage enzyme BACE1 (P56818) initiating a positive feedback mechanism that ultimately leads to amyloidogenesis and Alzheimer's disease.

Properties: Amyloid-beta protein 40 dimers are the smallest synaptotoxic species of the amyloid beta A4 protein and are inherently less thermodynamically stable than their oligomeric forms. Form anti-parallel beta-sheets.

Gene Ontology: extracellular space (GO:0005615); plasma membrane (GO:0005886); amyloid-beta complex (GO:0106003); metal ion binding (GO:0046872); positive regulation of long-term long term synaptic depression (GO:1900454); negative regulation of dendritic spine maintenance (GO:1902951); negative regulation of long-term synaptic potentiation (GO:1900272)